Costunolide-Induced Apoptosis via Promoting the Reactive Oxygen Species and Inhibiting AKT/GSK3B Pathway and Activating Autophagy in Gastric Cancer
Costunolide-Induced Apoptosis via Promoting the Reactive Oxygen Species and Inhibiting AKT/GSK3β Pathway and Activating Autophagy in Gastric Cancer. Cuixiang Xu, et al. Front Cell Dev Biol. 2021;9:722734. PMC8633576, F13

Working model illustrating the anti-tumor mechanism of Cos in gastric cancer.

Possible Homo sapiens genes, matched automatically to the figure's text: CDC25C, CDK1, GSK3B, PARP1, BAX
Possible Mus musculus genes, matched automatically to the figure's text: Cdc25c, Cdk1, Gsk3b, Parp1, Bax
